Equation: acetaldehyde + NAD(+) + H2O = acetate + NADH + 2 H(+)
Left side:
- acetaldehyde: CHEBI:15343; formula C2H4O, charge 0; SMILES CC=O
- NAD(+) [NAD(1−)]: CHEBI:57540; formula C21H26N7O14P2, charge -1; SMILES NC(=O)c1ccc[n+]([C@@H]2O[C@H](COP(=O)([O-])OP(=O)([O-])OC[C@H]3O[C@@H](n4cnc5c(N)ncnc54)[C@H](O)[C@@H]3O)[C@@H](O)[C@H]2O)c1
- H2O [water]: CHEBI:15377; formula H2O, charge 0; SMILES O
Right side:
- acetate: CHEBI:30089; formula C2H3O2, charge -1; SMILES CC(=O)[O-]
- NADH [NADH(2−)]: CHEBI:57945; formula C21H27N7O14P2, charge -2; SMILES NC(=O)C1=CN([C@@H]2O[C@H](COP(=O)([O-])OP(=O)([O-])OC[C@H]3O[C@@H](n4cnc5c(N)ncnc54)[C@H](O)[C@@H]3O)[C@@H](O)[C@H]2O)C=CC1
- 2 x H(+) [hydron]: CHEBI:15378; formula H, charge 1; SMILES [H+]
Reaction SMILES (left to right): [H]C(C)=O.NC(=O)C1=CC=C[N+]([C@@H]2O[C@H](COP(=O)([O-])OP(=O)([O-])OC[C@H]3O[C@@H](N4C=NC5=C4N=CN=C5N)[C@H](O)[C@@H]3O)[C@@H](O)[C@H]2O)=C1.[H]O[H]>>CC(=O)[O-].NC(=O)C1=CN([C@@H]2O[C@H](COP(=O)([O-])OP(=O)([O-])OC[C@H]3O[C@@H](N4C=NC5=C4N=CN=C5N)[C@H](O)[C@@H]3O)[C@@H](O)[C@H]2O)C=CC1.[H+].[H+]
Status: approved, chemically balanced.
Specific form of: an aldehyde + NAD(+) + H2O = a carboxylate + NADH + 2 H(+) (RHEA:16185)

Enzymes curated in Swiss-Prot (37 proteins, 20 organisms):
- Antirrhinum majus (Garden snapdragon): BALDH (C7A2A0; physiological direction left-to-right; experimental; PMID:19292760)
- Aromatoleum aromaticum (strain DSM 19018 / LMG 30748 / EbN1) (Azoarcus sp. (strain EbN1)): aorB (Q5P143; experimental; PMID:30766522)
- Escherichia coli (strain K12): puuC (P23883; experimental; PMID:18668238, PMID:1840553)
- Homo sapiens (Human): ALDH1A1 (P00352; physiological direction left-to-right; experimental; PMID:19296407); ALDH2 (P05091; physiological direction left-to-right; experimental; PMID:19506075, PMID:39075523); ALDH1B1 (P30837; physiological direction left-to-right; experimental; PMID:20616185, PMID:35788181); ALDH9A1 (P49189; experimental; PMID:1799975)
- Mesocricetus auratus (Golden hamster): ALDH2 (P81178; physiological direction left-to-right; experimental; PMID:8605194, PMID:9369242); ALDH1A1 (P86886; physiological direction left-to-right; by similarity)
- Paracoccus denitrificans (strain Pd 1222): adh (A1B4L2; experimental; PMID:23603744)
- Pseudomonas aeruginosa: exaC (Q9ZAA1; physiological direction left-to-right; experimental; PMID:10075429)
- Pseudomonas aeruginosa (strain LESB58): fdhA (P0DXZ0; experimental; PMID:24125754)
- Pseudomonas putida (Arthrobacter siderocapsulatus): fdhA (P46154; experimental; PMID:6526822)
- Bos taurus (Bovine): ALDH2 (P20000; physiological direction left-to-right; curator inference; PMID:1449496); ALDH1A1 (P48644; physiological direction left-to-right; by similarity); ALDH1B1 (P52476; physiological direction left-to-right; by similarity); ALDH9A1 (Q2KJH9; by similarity)
- Equus caballus (Horse): ALDH2 (P12762; physiological direction left-to-right; by similarity); ALDH1A1 (P15437; physiological direction left-to-right; by similarity)
- Gallus gallus (Chicken): ALDH1A1 (P27463; physiological direction left-to-right; by similarity)
- Macaca fascicularis (Crab-eating macaque) (Cynomolgus monkey): ALDH1A1 (Q8HYE4; physiological direction left-to-right; by similarity)
- Mus musculus (Mouse): Aldh1a1 (P24549; physiological direction left-to-right; by similarity); Aldh2 (P47738; physiological direction left-to-right; by similarity); Aldh1b1 (Q9CZS1; physiological direction left-to-right; by similarity); Aldh9a1 (Q9JLJ2; by similarity)
- Oryctolagus cuniculus (Rabbit): ALDH1A1 (Q8MI17; physiological direction left-to-right; by similarity)
- Ovis aries (Sheep): ALDH1A1 (P51977; physiological direction left-to-right; by similarity)
- Pongo abelii (Sumatran orangutan) (Pongo pygmaeus abelii): ALDH1B1 (Q5R6B5; physiological direction left-to-right; by similarity); ALDH9A1 (Q5R8A4; by similarity); ALDH2 (Q5RF00; physiological direction left-to-right; by similarity)
- Pseudomonas aeruginosa (strain ATCC 15692 / DSM 22644 / CIP 104116 / JCM 14847 / LMG 12228 / 1C / PRS 101 / PAO1): fdhA (Q9HTE3; by similarity)
- Rattus norvegicus (Rat): Aldh2 (P11884; physiological direction left-to-right; by similarity); Aldh1a1 (P51647; physiological direction left-to-right; by similarity); Aldh1b1 (Q66HF8; physiological direction left-to-right; by similarity); Aldh9a1 (Q9JLJ3; by similarity)
- Sus scrofa (Pig): ALDH9A1 (Q29228; by similarity); ALDH2 (Q2XQV4; physiological direction left-to-right; by similarity)

Literature: PMID:10702312, PMID:2071588, PMID:23063486, PMID:21166653, PMID:25286108, PMID:2144274, PMID:6378632

Enzyme classification: EC 1.2.1.3, aldehyde dehydrogenase (NAD(+))
Gene Ontology function: GO:0140087 acetaldehyde dehydrogenase (NAD+) activity
Cross-references: Reactome R-HSA-5696091.2; Reactome R-HSA-71691.3; Reactome R-HSA-71723.3; MetaCyc RXN66-3; KEGG R00710
Rhea entry RHEA:25294.
